Pathway figure: Emerging Mechanisms and Disease Implications of Ferroptosis: Potential Applications of Natural Products
Paper: Emerging Mechanisms and Disease Implications of Ferroptosis: Potential Applications of Natural Products. Chun Ge, et al. Front Cell Dev Biol. 2021;9:774957. PMC8804219, F1
Automatic matches of the figure's words to Homo sapiens gene names (unchecked): STAT1, HMGCR, KLHL27, TGFB1, SMAD2, SMAD3, SMAD4, LPCAT3, ACSL4, VDAC2, VDAC3, GSR, SAT1, CDH1, SLC7A11, SLC3A2, GSS, GPX4, KEAP1, NQO1, FTH1, NCOA4, FTL, STEAP3, FBXL5, IREB2, ACO1, SLC1A5, GLS2

Caption: Regulatory networks and signaling pathways associated with ferroptosis. Ferroptosis is primarily activated by iron-dependent lipid peroxidation and redox perturbation, which mainly occurs through two major pathways, the extrinsic or transporter-dependent pathway, and the intrinsic or enzyme-regulated pathway. (A) The cyst(e)ine/GSH/GPX4 antioxidative axis. (B) The mevalonate pathway (IPP/FSP1/CoQ10 system). (C) NRF2-regulated ARE defence. (D) The glutaminolysis pathway. (E) The lipid peroxidation process; (F) The absorption, export, storage and utilization of iron. (G) The autophagy cascade. (H) The EMT-related pathway. Processes favoring or counteracting ferroptotic cell death are labeled with red and green arrows, respectively (Cys2, cystine; Cys, cysteine; Glu, glutamate; Gly, glycine Gln, glutamine; BCNU, 1,3-bis-(2-chloroethyl)-1-nitrosourea; CoQ10H2, ubiquinol; HMG-CoA, 3-hydroxy-3-methyl glutaryl coenzyme A; GSR, glutathione-disulfide reductase; BHA, butylated hydroxyanisole; BHT, butylated hydroxytoluene).
